Relations of Homo sapiens IKBKG in PhosphoSitePlus, through Pathway Commons

IKBKG has its phosphorylation controlled by FGR [PMID 23131831]; FYN [PMID 23131831]; GSK3B [PMID 12657630, 17977820, 21983960, 23749302, 25159151, 25850435 and 3 more]; IKBKB [PMID 12657630, 16497931, 17977820, 18583959, 18922932, 20932476 and 9 more]; LYN [PMID 23131831]; PRKDC [PMID 12657630, 17977820, 27251275, 27929056, 31932854]; SRC [PMID 23131831].